ribonucleoside diphosphate (Saccharomyces cerevisiae): relations recorded in KEGG
The pairs below are inferred automatically from reactions and complexes. Any citations are for those, not for the pair itself.

ribonucleoside diphosphate is used to produce 2'-deoxyribonucleoside diphosphate; Tryparedoxin disulfide.
ribonucleoside diphosphate reacts with Tryparedoxin.